# FAM170A (family with sequence similarity 170 member A)

Organism: Homo sapiens
Source: CollecTRI
Content: signed transcription factor to target gene interactions collected from curated and text-mined resources

Targets with no sign in the literature, counted as activated by default (1):
- AKT1 (AKT serine/threonine kinase 1): ExTRI; PMID 22334668
